Immune Responses to Viral Gene Therapy Vectors
Immune Responses to Viral Gene Therapy Vectors. Jamie L. Shirley, et al. Mol Ther. 2020 Mar 4;28(3):709-722. PMC7054714, F3

Model for the Immune Response Mechanism Against AAV VectorsCooperation between pDCs (that sense the AAV genome via TLR9 and produce T1 IFN), cDCs (that present antigen), and CD4+ T helper cells (that provide co-stimulation via the CD40-CD40L pathway) leads to activation of CD8+ T cells. Antibody formation also depends on CD4+ T helper cells and is augmented by activation of moDCs, resulting in IL-1β and IL-6 pro-inflammatory cytokine production, and is modulated by T1 IFN. Abbreviations are as follows: IFNAR-1, interferon α/β receptor 1; cDC, conventional dendritic cell; pDC, plasmacytoid dendritic cell; IFN, interferon; TLR, Toll-like receptor; MyD88, myeloid differentiation primary response protein 88; MHC, major histocompatibility complex; moDC, monocyte-derived dendritic cell; and CD, cluster of differentiation.

Candidate Homo sapiens genes, from OCR of the figure and alias matching: IFNG, CD80, CD86, CD28, CD4, CD40, IFNAR1, IL1B, MYD88, TLR9, PDC
Candidate Mus musculus genes, from OCR of the figure and alias matching: Ifng, Cd80, Cd86, Cd28, Cd4, Cd40, Ifnar1, Ifna, Myd88, Tlr9, Pdc
